SBML model, repository fair-pbk/pbk-cd: pbk_cd_gastellu_2026_revised

Compartments: lung compartment ; gut lumen compartment (size 1) ; intestinal tissue compartment ; plasma compartment ; red blood cell compartment ; Metallothionein compartment (size 1); liver compartment ; kidney compartment ; rest of body compartment ; feces compartment (size 1) ; urine compartment 

Species
- amount in lung: symbol LUNG; in lung compartment; initial 0
- amount in lumen: symbol GUT_LUMEN; in gut lumen compartment; initial 0
- amount in intestinal tissue: symbol INTESTINE_TISSUE; in intestinal tissue compartment; initial 0
- amount in plasma: symbol PLASMA; in plasma compartment; initial 0
- amount in red blood cells: symbol RBC; in red blood cell compartment; initial 0
- amount in metallothionein: symbol META; in Metallothionein compartment; initial 0
- amount in liver: symbol LIVER; in liver compartment; initial 0
- amount in kidney: symbol KIDNEY; in kidney compartment; initial 0
- amount in restbody: symbol OTHER; in rest of body compartment; initial 0
- cumulative amount in feces: symbol FECES; in feces compartment; initial 0
- cumulative amount in urine: symbol URINE; in urine compartment; initial 0

Reactions
1. _J0: amount in lung <=> amount in lumen
   rate = k4 * LUNG
2. _J1: amount in lung <=> amount in metallothionein
   rate = uptakeMT_Lung
3. _J2: amount in lung <=> amount in plasma
   rate = uptakePlasma_Lung
4. _J3: amount in lumen <=> amount in intestinal tissue
   rate = k5 * kabs * GUT_LUMEN
5. _J4: amount in lumen <=> cumulative amount in feces
   rate = (1 - k5) * kabs * GUT_LUMEN
6. _J5: amount in intestinal tissue <=> amount in metallothionein
   rate = uptakeMT_GI
7. _J6: amount in intestinal tissue <=> amount in plasma
   rate = uptakePlasma_GI
8. _J7: amount in plasma <=> amount in restbody
   rate = k9 * PLASMA
9. _J8: amount in restbody <=> amount in plasma
   rate = k10 * OTHER
10. _J9: amount in plasma <=> cumulative amount in feces
   rate = k11 * PLASMA
11. _J10: amount in plasma <=> amount in liver
   rate = k12 * PLASMA
12. _J11: amount in liver <=> amount in plasma
   rate = k13 * LIVER
13. _J12: amount in liver <=> amount in metallothionein
   rate = k14 * LIVER
14. _J13: amount in liver <=> cumulative amount in feces
   rate = k15 * LIVER
15. _J14: amount in plasma <=> amount in red blood cells
   rate = kx * PLASMA
16. _J15: amount in red blood cells <=> amount in metallothionein
   rate = k16 * RBC
17. _J16: amount in metallothionein <=> amount in kidney
   rate = k_MT_out * k17x * META
18. _J17: amount in metallothionein <=> cumulative amount in urine
   rate = k_MT_out * k17b * META
19. _J18: amount in kidney <=> amount in plasma
   rate = k18 * KIDNEY
20. _J19: amount in kidney <=> cumulative amount in urine
   rate = k19x * KIDNEY

Rules and equations
- year = time / 365 + Age
- BWNominal = {BW_male_lifetime(AgeRef * 12) if sex = 1; otherwise BW_female_lifetime(AgeRef * 12)}
- Delta_BWs3 = BWRef / BWNominal
- Delta_BW = {1 + (Delta_BWs3 - 1) * year * 365 / 1095 if year * 365 <= 1095; otherwise Delta_BWs3}
- wbw = Delta_BW * {BW_male_lifetime(year * 12) if sex = 1; otherwise BW_female_lifetime(year * 12)}
- hct_mid = 1.12815e-06 * year^3 - 0.000172362 * year^2 + 0.00815264 * year + 0.327363
- hct = {0.359 if year <= 2; hct_mid if year < 18; otherwise 0.424845}
- vb_male = {((-0.027) * year + 0.077) * wbw if year < 1; otherwise 0.0761 / (1 + exp((-0.683) * year + 0.946)) * wbw}
- vb_female = {((-0.0273) * year + 0.0771) * wbw if year < 1; (3.28e-05 * year^3 - 0.00121 * year^2 + 0.0124 * year + 0.0386) * wbw if year < 14.0197; otherwise 0.065 * wbw}
- vb = {vb_male if sex = 1; otherwise vb_female}
- vp = (1 - hct) * vb
- vrbc = hct * vb
- vk_male = {(0.0042 + (0.00767 - 0.0042) * exp((-0.206) * year)) * wbw if year <= 79; otherwise (0.0042 + 2.96907e-10) * wbw}
- vk_female = {(0.0046 + (0.00709 - 0.0046) * exp((-0.221) * year)) * wbw if year <= 79; otherwise (0.0046 + 6.51406e-11) * wbw}
- vk = {vk_male if sex = 1; otherwise vk_female}
- vlungs = {0.0068 * wbw if sex = 1; otherwise 0.007 * wbw}
- vint_male = {((-8.2562e-05) * year^2 + 0.0013523 * year + 0.01293) * wbw if year < 16; otherwise 0.014 * wbw}
- vint_female = {((-7.421e-05) * year^2 + 0.001276 * year + 0.01298) * wbw if year < 14.4533; otherwise 0.016 * wbw}
- vintestine = {vint_male if sex = 1; otherwise vint_female}
- vl_male = {(0.0247 + (0.0409 - 0.0247) * exp((-0.218) * year)) * wbw if year <= 79; otherwise (0.0247 + 5.3715e-10) * wbw}
- vl_female = {(0.0233 + (0.038 - 0.0233) * exp((-0.122) * year)) * wbw if year <= 79; otherwise (0.0233 + 9.58489e-07) * wbw}
- vl = {vl_male if sex = 1; otherwise vl_female}
- vother = wbw / rho_body - (vk + vb + vl + vintestine + vlungs)
- ucr_base = 0.032 + 0.02098 * year + 0.009104 * year^2 - 0.000455 * year^3 + 7.578e-06 * year^4 - 4.232e-08 * year^5
- ucr = {ucr_base * Delta_creat if year <= 70; otherwise 0.865756 * Delta_creat}
- Vurine = 0.0294 * wbw
- k5 = {k5_h if sex = 1; otherwise k5_f}
- k19x = {k19 if year <= 30; otherwise k19 + k21 * (year - 30)}
- k17_decline = k17 - k17 / 3 * (year - 30) / 50
- k17x = {k17 if year <= 30; 0 if k17_decline < 0; otherwise k17_decline}
- k17b = 1 - k17x
- uptakeTotal_Lung = k3 * LUNG
- uptakeTotal_GI = k6 * INTESTINE_TISSUE
- TOTAL_UPTAKE = uptakeTotal_Lung + uptakeTotal_GI
- UPTAKE_MT = k7 * TOTAL_UPTAKE + (k8 - k7 * TOTAL_UPTAKE) / (1 + exp((k8 - k7 * TOTAL_UPTAKE) / (UPTAKE_MT_smooth_fraction * k8)))
- UPTAKE_PLASMA = TOTAL_UPTAKE - UPTAKE_MT
- uptakeMT_Lung = {0 if TOTAL_UPTAKE <= 0; otherwise UPTAKE_MT * uptakeTotal_Lung / TOTAL_UPTAKE}
- uptakeMT_GI = {0 if TOTAL_UPTAKE <= 0; otherwise UPTAKE_MT * uptakeTotal_GI / TOTAL_UPTAKE}
- uptakePlasma_Lung = uptakeTotal_Lung - uptakeMT_Lung
- uptakePlasma_GI = uptakeTotal_GI - uptakeMT_GI
- BLOOD = RBC + k20 * (PLASMA + META)
- CBLOOD = BLOOD / vb
- ur = k_MT_out * k17b * META + k19x * KIDNEY
- ucdcr = ur / ucr

Functions
- BW_male_lifetime(mval) = {3.93843 + 0.75182 * mval - 0.0202379 * mval^2 + 0.000292168 * mval^3 - 2.06762e-06 * mval^4 + 8.469e-09 * mval^5 - 2.18843e-11 * mval^6 + 3.69978e-14 * mval^7 - 4.09908e-17 * mval^8 + 2.8748e-20 * mval^9 - 1.15973e-23 * mval^10 + 2.0526e-27 * mval^11 if mval <= 79 * 12; otherwise 76}
- BW_female_lifetime(mval) = {3.9324 + 0.686646 * mval - 0.0194991 * mval^2 + 0.00031311 * mval^3 - 2.46665e-06 * mval^4 + 1.11322e-08 * mval^5 - 3.1314e-11 * mval^6 + 5.69374e-14 * mval^7 - 6.70695e-17 * mval^8 + 4.94786e-20 * mval^9 - 2.07925e-23 * mval^10 + 3.80037e-27 * mval^11 if mval <= 79 * 12; otherwise 68}

Parameters
k3 (First-order transfer rate constant from lung to total systemic uptake) = 0.05 86400*second^-1; k4 (First-order transfer rate constant from lung to GI) = 0.005 86400*second^-1; kabs (First-order absorption rate constant) = 1 86400*second^-1; k5_h (Fraction of absorbed Cd in gut transferred to intestine in males) = 0.05 dimensionless; k5_f (Fraction of absorbed Cd in gut transferred to intestine in females) = 0.1 dimensionless; k6 (First-order transfer rate constant from intestine to total systemic uptake) = 0.05 86400*second^-1; k7 (Fraction of total systemic Cd uptake to the metallothionein) = 0.25 dimensionless; k8 (Maximum Cd flux into the metallothionein) = 1 10^-6 gram 86400*second^-1; k_MT_out (First-order turnover rate constant for MT-bound Cd (added explicitly for unit consistency)) = 1 86400*second^-1; k9 (kinetic constant rate PLASMA -> OTHER tissues) = 0.44 86400*second^-1; k10 (kinetic constant rate OTHER tissues -> PLASMA) = 0.00014 86400*second^-1; k11 (kinetic constant rate PLASMA -> feces) = 0.27 86400*second^-1
k12 (kinetic constant rate PLASMA -> liver) = 0.25 86400*second^-1; k13 (kinetic constant rate liver -> PLASMA) = 3e-05 86400*second^-1; k14 (kinetic constant rate liver -> MT pool) = 0.00016 86400*second^-1; k15 (kinetic constant rate liver -> feces) = 5e-05 86400*second^-1; kx (kinetic constant rate PLASMA -> RBC) = 0.04 86400*second^-1; k16 (kinetic constant rate RBC-> MT pool) = 0.012 86400*second^-1; k17 (Fraction of MT-bound Cd removal to KIDNEY; remainder goes directly to urine.) = 0.95 dimensionless; k18 (kinetic constant rate KIDNEY -> PLASMA) = 1e-05 86400*second^-1; k19 (urine elimination rate constant) = 0.00014 86400*second^-1; k21 (Age-dependent increase in kidney-to-urine elimination after age 30) = 1.1e-06 31557600*second^-1; k20 (Fraction of PLASMA + META Cd amounts to calculated whole-blood Cd) = 0.1 dimensionless; Age (Age of the individual at start of simulation) = 30 31557600*second
AgeRef (Reference age used for scaling of nominal body weight to reference body weight) = 30 31557600*second; sex (sex discrimination) = 2 dimensionless; BWRef (Body weight of individual at reference age) = 85 10^3 gram; rho_body = 1 10^3 gram litre^-1; Delta_creat (Individual multiplicative adjustment to predicted urine creatinine output) = 1 dimensionless; UPTAKE_MT_smooth_fraction (Smoothing parameter for transition between proportional and capacity-limited MT uptake) = 0.01 dimensionless

Initial assignments
- LungComp = vlungs
- INTESTINE_TISSUEComp = vintestine
- PlasmaComp = vp
- RBCComp = vrbc
- LiverComp = vl
- KidneyComp = vk
- OtherComp = vother
- UrineComp = Vurine